Curated chemical-gene interactions, Comparative Toxicogenomics Database (part 13 of 22)
Organism: Rattus norvegicus

- N-(N-(3,5-difluorophenacetyl)alanyl)phenylglycine tert-butyl ester inhibits the reaction [the compound deficiency results in increased expression of TGFB1 mRNA] (PMID 24223152)
- the compound inhibits the reaction [Paraquat results in increased expression of TGFB1 mRNA] (PMID 26722498)
- [Paraquat co-treated with the compound] results in increased expression of TGFB1 mRNA (PMID 12882763)
- peoniflorin promotes the reaction [[Blood Glucose deficiency co-treated with the compound deficiency] results in increased expression of TGFB1 mRNA] (PMID 29560022)
- Quercetin inhibits the reaction [the compound deficiency results in increased expression of TGFB1 mRNA] (PMID 26476374)
- [the compound deficiency co-treated with Blood Glucose deficiency co-treated with Particulate Matter] results in increased expression of TGFB2 mRNA (PMID 33729688)
- [the compound deficiency co-treated with Blood Glucose deficiency co-treated with Particulate Matter] results in increased expression of TGIF1 mRNA (PMID 33729688)
- [the compound deficiency co-treated with Blood Glucose deficiency co-treated with Particulate Matter] results in increased expression of THBS1 mRNA (PMID 33729688)
- [the compound deficiency co-treated with Blood Glucose deficiency co-treated with Particulate Matter] results in increased expression of TIAM1 mRNA (PMID 33729688)
- bisphenol A diglycidyl ether inhibits the reaction [Ursolic Acid inhibits the reaction [[the compound deficiency co-treated with Blood Glucose deficiency] results in decreased expression of TIMP1 protein]] (PMID 27274199)
- Mifepristone inhibits the reaction [[the compound deficiency co-treated with Blood Glucose deficiency] results in decreased expression of TIMP1 protein] (PMID 30229846)
- [the compound deficiency co-treated with Blood Glucose deficiency co-treated with Particulate Matter] results in increased expression of TIMP1 mRNA (PMID 33729688)
- [the compound deficiency co-treated with Blood Glucose deficiency] results in decreased expression of TIMP1 protein (PMID 27274199, 30229846)
- [Paraquat co-treated with the compound] results in increased expression of TIMP1 mRNA (PMID 12882763)
- Ursolic Acid inhibits the reaction [[the compound deficiency co-treated with Blood Glucose deficiency] results in decreased expression of TIMP1 protein] (PMID 27274199)
- [the compound deficiency co-treated with Blood Glucose deficiency co-treated with Particulate Matter] results in increased expression of TLR13 mRNA (PMID 33729688)
- [the compound deficiency co-treated with Blood Glucose deficiency co-treated with Particulate Matter] results in increased expression of TLR2 mRNA (PMID 33729688)
- [the compound deficiency co-treated with Blood Glucose deficiency co-treated with Particulate Matter] results in decreased expression of TLR3 mRNA (PMID 33729688)
- Lipopolysaccharides promotes the reaction [the compound deficiency results in increased expression of TLR4 mRNA] (PMID 23082119)
- N-(N-(3,5-difluorophenacetyl)alanyl)phenylglycine tert-butyl ester inhibits the reaction [the compound deficiency results in increased expression of TLR4 mRNA] (PMID 24223152)
- [[the compound deficiency co-treated with Blood Glucose deficiency] co-treated with [the compound co-treated with Blood Glucose]] results in increased expression of TLR4 protein (PMID 27064547)
- [the compound deficiency co-treated with the compound] results in increased expression of TLR4 mRNA (PMID 27064547)
- [the compound deficiency co-treated with the compound] results in increased expression of TLR4 protein (PMID 27064547)
- prolinedithiocarbamate inhibits the reaction [Lipopolysaccharides promotes the reaction [the compound deficiency results in increased expression of TLR4 mRNA]] (PMID 23082119)
- prolinedithiocarbamate inhibits the reaction [the compound deficiency results in increased expression of TLR4 mRNA] (PMID 23082119)
- Resveratrol inhibits the reaction [[[the compound deficiency co-treated with Blood Glucose deficiency] co-treated with [the compound co-treated with Blood Glucose]] results in increased expression of TLR4 protein] (PMID 27064547)
- Resveratrol inhibits the reaction [[the compound deficiency co-treated with the compound] results in increased expression of TLR4 mRNA] (PMID 27064547)
- Resveratrol inhibits the reaction [[the compound deficiency co-treated with the compound] results in increased expression of TLR4 protein] (PMID 27064547)
- [the compound deficiency co-treated with Glucose deficiency] affects the expression of TMEM123 mRNA (PMID 23637816)
- [the compound deficiency co-treated with Blood Glucose deficiency co-treated with Particulate Matter] results in increased expression of TMEM151A mRNA (PMID 33729688)
- [the compound deficiency co-treated with Blood Glucose deficiency co-treated with Particulate Matter] results in increased expression of TMEM154 mRNA (PMID 33729688)
- [the compound deficiency co-treated with Blood Glucose deficiency co-treated with Particulate Matter] results in increased expression of TMEM156 mRNA (PMID 33729688)
- [the compound deficiency co-treated with Blood Glucose deficiency co-treated with Particulate Matter] results in decreased expression of TMEM196 mRNA (PMID 33729688)
- [dan-shen root extract co-treated with Andrographis paniculata extract] inhibits the reaction [[the compound deficiency co-treated with Blood Glucose deficiency co-treated with Particulate Matter] results in decreased expression of TMPRSS2 mRNA] (PMID 33729688)
- [the compound deficiency co-treated with Blood Glucose deficiency co-treated with Particulate Matter] results in decreased expression of TMPRSS2 mRNA (PMID 33729688)
- 2-(4-morpholinyl)-8-phenyl-4H-1-benzopyran-4-one inhibits the reaction [trigonelline inhibits the reaction [[the compound deficiency co-treated with Glucose deficiency] results in increased expression of TNF protein]] (PMID 31935362)
- [Blood Glucose deficiency co-treated with the compound deficiency] results in increased expression of TNF mRNA (PMID 29560022)
- [Blood Glucose deficiency co-treated with the compound deficiency] results in increased expression of TNF protein (PMID 25322861)
- cardamonin inhibits the reaction [[the compound deficiency co-treated with Blood Glucose deficiency] results in increased expression of TNF protein] (PMID 28966130)
- cobaltous chloride inhibits the reaction [the compound deficiency results in increased expression of TNF protein] (PMID 18635243, 19278353, 21296072)
- Edaravone inhibits the reaction [the compound deficiency results in increased expression of and results in increased secretion of TNF protein] (PMID 18803305)
- Ethanol promotes the reaction [[[the compound deficiency co-treated with Blood Glucose deficiency] co-treated with [the compound co-treated with Blood Glucose]] results in increased expression of TNF mRNA] (PMID 26747958)
- Ethanol promotes the reaction [[[the compound deficiency co-treated with Blood Glucose deficiency] co-treated with [the compound co-treated with Blood Glucose]] results in increased expression of TNF protein] (PMID 26747958)
- ginsenoside Rg1 inhibits the reaction [the compound deficiency results in increased expression of TNF protein] (PMID 37923178)
- Hemin inhibits the reaction [[[[the compound deficiency co-treated with Blood Glucose deficiency] co-treated with [the compound co-treated with Blood Glucose]] co-treated with Ethanol] results in increased expression of TNF mRNA] (PMID 26747958)
- Hemin inhibits the reaction [[[[the compound deficiency co-treated with Blood Glucose deficiency] co-treated with [the compound co-treated with Blood Glucose]] co-treated with Ethanol] results in increased expression of TNF protein] (PMID 26747958)
- Hemin inhibits the reaction [[[the compound deficiency co-treated with Blood Glucose deficiency] co-treated with [the compound co-treated with Blood Glucose]] results in increased expression of TNF mRNA] (PMID 26747958)
- Hemin inhibits the reaction [[[the compound deficiency co-treated with Blood Glucose deficiency] co-treated with [the compound co-treated with Blood Glucose]] results in increased expression of TNF protein] (PMID 26747958)
- HU 308 inhibits the reaction [[Blood Glucose deficiency co-treated with the compound deficiency] results in increased expression of TNF mRNA] (PMID 29560022)
- iodopravadoline inhibits the reaction [peoniflorin inhibits the reaction [[Blood Glucose deficiency co-treated with the compound deficiency] results in increased expression of TNF mRNA]] (PMID 29560022)
- iodopravadoline promotes the reaction [[Blood Glucose deficiency co-treated with the compound deficiency] results in increased expression of TNF mRNA] (PMID 29560022)
- kaempferol inhibits the reaction [the compound deficiency results in increased expression of TNF protein] (PMID 37923178)
- Lipopolysaccharides promotes the reaction [the compound deficiency results in increased expression of TNF mRNA] (PMID 23082119)
- Mifepristone inhibits the reaction [[the compound deficiency co-treated with Blood Glucose deficiency] results in increased expression of TNF protein] (PMID 30229846)
- N-(N-(3,5-difluorophenacetyl)alanyl)phenylglycine tert-butyl ester inhibits the reaction [the compound deficiency results in increased expression of TNF mRNA] (PMID 24223152)
- N-(oxo-5,6-dihydrophenanthridin-2-yl)-N,N-dimethylacetamide hydrochloride inhibits the reaction [[the compound deficiency co-treated with Blood Glucose deficiency] results in increased expression of TNF mRNA] (PMID 25221900)
- N-(oxo-5,6-dihydrophenanthridin-2-yl)-N,N-dimethylacetamide hydrochloride inhibits the reaction [[the compound deficiency co-treated with Blood Glucose deficiency] results in increased secretion of TNF protein] (PMID 25221900)
- [[[[the compound deficiency co-treated with Blood Glucose deficiency] co-treated with [the compound co-treated with Blood Glucose]] co-treated with Ethanol] co-treated with zinc protoporphyrin] results in increased expression of TNF mRNA (PMID 26747958)
- [[[[the compound deficiency co-treated with Blood Glucose deficiency] co-treated with [the compound co-treated with Blood Glucose]] co-treated with Ethanol] co-treated with zinc protoporphyrin] results in increased expression of TNF protein (PMID 26747958)
- [[[the compound deficiency co-treated with Blood Glucose deficiency] co-treated with [the compound co-treated with Blood Glucose]] co-treated with Ethanol] results in increased expression of TNF mRNA (PMID 26747958)
- [[[the compound deficiency co-treated with Blood Glucose deficiency] co-treated with [the compound co-treated with Blood Glucose]] co-treated with Ethanol] results in increased expression of TNF protein (PMID 26747958)
- [[the compound deficiency co-treated with Blood Glucose deficiency] co-treated with [the compound co-treated with Blood Glucose]] results in increased expression of TNF mRNA (PMID 26747958)
- [[the compound deficiency co-treated with Blood Glucose deficiency] co-treated with [the compound co-treated with Blood Glucose]] results in increased expression of TNF protein (PMID 26747958, 34217758, 34351043)
- [[the compound deficiency co-treated with Blood Glucose deficiency] co-treated with [the compound co-treated with Blood Glucose]] results in increased secretion of TNF protein (PMID 27064547)
- [the compound deficiency co-treated with Blood Glucose deficiency] results in increased expression of TNF mRNA (PMID 24898700, 25214260, 25221900)
- [the compound deficiency co-treated with Blood Glucose deficiency] results in increased expression of TNF protein (PMID 24898700, 28966130, 30229846)
- [the compound deficiency co-treated with Blood Glucose deficiency] results in increased secretion of TNF protein (PMID 25221900)
- [the compound deficiency co-treated with Glucose deficiency] results in increased expression of TNF protein (PMID 31935362)
- [the compound deficiency co-treated with the compound] results in increased expression of TNF protein (PMID 34351043)
- [the compound deficiency co-treated with the compound] results in increased secretion of TNF protein (PMID 27064547)
- the compound deficiency results in increased expression of and results in increased secretion of TNF protein (PMID 18803305)
- the compound inhibits the reaction [Paraquat results in increased expression of TNF mRNA] (PMID 26722498)
- the compound promotes the reaction [[Peptidoglycan co-treated with Polysaccharides] results in increased expression of TNF protein] (PMID 23911887)
- peoniflorin inhibits the reaction [[Blood Glucose deficiency co-treated with the compound deficiency] results in increased expression of TNF mRNA] (PMID 29560022)
- prolinedithiocarbamate inhibits the reaction [the compound deficiency results in increased expression of TNF mRNA] (PMID 23082119)
- Resveratrol inhibits the reaction [[[the compound deficiency co-treated with Blood Glucose deficiency] co-treated with [the compound co-treated with Blood Glucose]] results in increased secretion of TNF protein] (PMID 27064547)
- Resveratrol inhibits the reaction [[the compound deficiency co-treated with the compound] results in increased secretion of TNF protein] (PMID 27064547)
- RSVA314 inhibits the reaction [[the compound deficiency co-treated with Blood Glucose deficiency] results in increased expression of TNF mRNA] (PMID 25214260)
- RSVA405 inhibits the reaction [[the compound deficiency co-treated with Blood Glucose deficiency] results in increased expression of TNF mRNA] (PMID 25214260)
- sanggenone C inhibits the reaction [the compound deficiency results in increased expression of TNF mRNA] (PMID 28983604)
- Simvastatin inhibits the reaction [the compound deficiency results in increased expression of TNF mRNA] (PMID 12829860)
- Streptozocin promotes the reaction [[the compound deficiency co-treated with Blood Glucose deficiency] results in increased expression of TNF mRNA] (PMID 30611788)
- Streptozocin promotes the reaction [[the compound deficiency co-treated with Blood Glucose deficiency] results in increased expression of TNF protein] (PMID 30611788)
- Tadalafil inhibits the reaction [the compound deficiency results in increased expression of TNF mRNA] (PMID 16368379)
- TNF protein promotes the reaction [[the compound deficiency co-treated with Blood Glucose deficiency] results in decreased chemical synthesis of Adenosine Triphosphate] (PMID 24898700)
- TNF protein promotes the reaction [[the compound deficiency co-treated with Blood Glucose deficiency] results in increased chemical synthesis of Reactive the compound Species] (PMID 24898700)
- trigonelline inhibits the reaction [[the compound deficiency co-treated with Glucose deficiency] results in increased expression of TNF protein] (PMID 31935362)
- zinc protoporphyrin promotes the reaction [[[the compound deficiency co-treated with Blood Glucose deficiency] co-treated with [the compound co-treated with Blood Glucose]] results in increased expression of TNF mRNA] (PMID 26747958)
- zinc protoporphyrin promotes the reaction [[[the compound deficiency co-treated with Blood Glucose deficiency] co-treated with [the compound co-treated with Blood Glucose]] results in increased expression of TNF protein] (PMID 26747958)
- [the compound deficiency co-treated with Blood Glucose deficiency co-treated with Particulate Matter] results in increased expression of TNFRSF12A mRNA (PMID 33729688)
- [the compound deficiency co-treated with Blood Glucose deficiency co-treated with Particulate Matter] results in decreased expression of TNFSF10 mRNA (PMID 33729688)
- [dan-shen root extract co-treated with Andrographis paniculata extract] inhibits the reaction [[the compound deficiency co-treated with Blood Glucose deficiency co-treated with Particulate Matter] results in decreased expression of TOP2A mRNA] (PMID 33729688)
- [the compound deficiency co-treated with Blood Glucose deficiency co-treated with Particulate Matter] results in decreased expression of TOP2A mRNA (PMID 33729688)
- Quercetin inhibits the reaction [the compound deficiency results in increased expression of TOP2A mRNA] (PMID 26476374)
- Quercetin inhibits the reaction [the compound deficiency results in increased expression of TOP2B mRNA] (PMID 26476374)
- mangiferin inhibits the reaction [the compound deficiency results in increased expression of TP53 protein] (PMID 10657591)
- [the compound deficiency co-treated with Glucose deficiency] results in increased expression of TP53 protein (PMID 23451161)
- TP53 protein affects the susceptibility to [the compound deficiency co-treated with Glucose deficiency] (PMID 23451161)
- [dan-shen root extract co-treated with Andrographis paniculata extract] inhibits the reaction [[the compound deficiency co-treated with Blood Glucose deficiency co-treated with Particulate Matter] results in decreased expression of TPX2 mRNA] (PMID 33729688)
- [the compound deficiency co-treated with Blood Glucose deficiency co-treated with Particulate Matter] results in decreased expression of TPX2 mRNA (PMID 33729688)
- N-(N-(3,5-difluorophenacetyl)alanyl)phenylglycine tert-butyl ester inhibits the reaction [the compound deficiency results in increased expression of TRAF6 mRNA] (PMID 24223152)
- [the compound deficiency co-treated with Blood Glucose deficiency co-treated with Particulate Matter] results in increased expression of TREM1 mRNA (PMID 33729688)
- [the compound deficiency co-treated with Blood Glucose deficiency co-treated with Particulate Matter] results in increased expression of TREM3 mRNA (PMID 33729688)
- [the compound deficiency co-treated with Blood Glucose deficiency co-treated with Particulate Matter] results in increased expression of TRIB3 mRNA (PMID 33729688)
- [dan-shen root extract co-treated with Andrographis paniculata extract] inhibits the reaction [[the compound deficiency co-treated with Blood Glucose deficiency co-treated with Particulate Matter] results in decreased expression of TRIM21 mRNA] (PMID 33729688)
- [the compound deficiency co-treated with Blood Glucose deficiency co-treated with Particulate Matter] results in decreased expression of TRIM21 mRNA (PMID 33729688)
- [the compound deficiency co-treated with Blood Glucose deficiency co-treated with Particulate Matter] results in decreased expression of TRIM34 mRNA (PMID 33729688)
- [the compound deficiency co-treated with Blood Glucose deficiency co-treated with Particulate Matter] results in decreased expression of TRIM7 mRNA (PMID 33729688)
- [dan-shen root extract co-treated with Andrographis paniculata extract] inhibits the reaction [[the compound deficiency co-treated with Blood Glucose deficiency co-treated with Particulate Matter] results in decreased expression of TROAP mRNA] (PMID 33729688)
- [the compound deficiency co-treated with Blood Glucose deficiency co-treated with Particulate Matter] results in decreased expression of TROAP mRNA (PMID 33729688)
- Chloroquine inhibits the reaction [the compound deficiency results in increased expression of TRPC1 mRNA] (PMID 32956540)
- Chloroquine inhibits the reaction [the compound deficiency results in increased expression of TRPC1 protein] (PMID 32956540)
- the compound deficiency promotes the reaction [TRPM7 protein affects the transport of Magnesium] (PMID 21487014)
- TSPAN7 protein results in decreased susceptibility to [the compound deficiency co-treated with Glucose deficiency] (PMID 21124846)
- [the compound deficiency co-treated with Blood Glucose deficiency co-treated with Particulate Matter] results in increased expression of TTC9 mRNA (PMID 33729688)
- [the compound deficiency co-treated with Blood Glucose deficiency co-treated with Particulate Matter] results in increased expression of TTLL7 mRNA (PMID 33729688)
- TUBA1A protein results in decreased susceptibility to [the compound deficiency co-treated with Glucose deficiency] (PMID 21124846)
- [the compound deficiency co-treated with Blood Glucose deficiency co-treated with Particulate Matter] results in increased expression of TUBB6 mRNA (PMID 33729688)
- [the compound deficiency co-treated with Blood Glucose deficiency co-treated with Particulate Matter] results in decreased expression of TXLNB mRNA (PMID 33729688)
- [the compound deficiency co-treated with Blood Glucose deficiency co-treated with Particulate Matter] results in decreased expression of TXNDC16 mRNA (PMID 33729688)
- the compound deficiency inhibits the reaction [[TXNRD1 protein co-treated with NADP] results in increased abundance of Superoxides] (PMID 20457604)
- [the compound deficiency co-treated with Blood Glucose deficiency co-treated with Particulate Matter] results in increased expression of TYROBP mRNA (PMID 33729688)
- [dan-shen root extract co-treated with Andrographis paniculata extract] inhibits the reaction [[the compound deficiency co-treated with Blood Glucose deficiency co-treated with Particulate Matter] results in decreased expression of UBA7 mRNA] (PMID 33729688)
- [the compound deficiency co-treated with Blood Glucose deficiency co-treated with Particulate Matter] results in decreased expression of UBA7 mRNA (PMID 33729688)
- [the compound deficiency co-treated with Blood Glucose deficiency co-treated with Particulate Matter] results in increased expression of UBASH3B mRNA (PMID 33729688)
- [dan-shen root extract co-treated with Andrographis paniculata extract] inhibits the reaction [[the compound deficiency co-treated with Blood Glucose deficiency co-treated with Particulate Matter] results in decreased expression of UBD mRNA] (PMID 33729688)
- [the compound deficiency co-treated with Blood Glucose deficiency co-treated with Particulate Matter] results in decreased expression of UBD mRNA (PMID 33729688)
- [the compound deficiency co-treated with Blood Glucose deficiency co-treated with Particulate Matter] results in decreased expression of UBE2D2 mRNA (PMID 33729688)
- [the compound deficiency co-treated with Blood Glucose deficiency co-treated with Particulate Matter] results in decreased expression of UBE2F mRNA (PMID 33729688)
- [the compound deficiency co-treated with Blood Glucose deficiency] results in increased expression of UBE2I protein (PMID 34174262)
- Prasugrel Hydrochloride inhibits the reaction [[the compound deficiency co-treated with Blood Glucose deficiency] results in increased expression of UBE2I protein] (PMID 34174262)
- [dan-shen root extract co-treated with Andrographis paniculata extract] inhibits the reaction [[the compound deficiency co-treated with Blood Glucose deficiency co-treated with Particulate Matter] results in decreased expression of UBE2L6 mRNA] (PMID 33729688)
- [the compound deficiency co-treated with Blood Glucose deficiency co-treated with Particulate Matter] results in decreased expression of UBE2L6 mRNA (PMID 33729688)
- [the compound deficiency co-treated with Blood Glucose deficiency co-treated with Particulate Matter] results in increased expression of UCK2 mRNA (PMID 33729688)
- [Blood Glucose deficiency co-treated with the compound deficiency] results in increased expression of UCP2 mRNA (PMID 27693381)
- [the compound deficiency co-treated with Blood Glucose deficiency co-treated with Particulate Matter] results in increased expression of UGDH mRNA (PMID 33729688)
- [the compound deficiency co-treated with Blood Glucose deficiency co-treated with Particulate Matter] results in decreased expression of URGCP mRNA (PMID 33729688)
- [dan-shen root extract co-treated with Andrographis paniculata extract] inhibits the reaction [[the compound deficiency co-treated with Blood Glucose deficiency co-treated with Particulate Matter] results in decreased expression of USP18 mRNA] (PMID 33729688)
- [the compound deficiency co-treated with Blood Glucose deficiency co-treated with Particulate Matter] results in decreased expression of USP18 mRNA (PMID 33729688)
- cobaltous chloride inhibits the reaction [the compound deficiency results in increased expression of VCAM1 protein] (PMID 18635243, 21296072)
- [the compound deficiency co-treated with Blood Glucose deficiency co-treated with Particulate Matter] results in increased expression of VCAN mRNA (PMID 33729688)
- cobaltous chloride inhibits the reaction [the compound deficiency results in increased expression of VEGFA mRNA] (PMID 18331222, 19278353)
- cobaltous chloride inhibits the reaction [the compound deficiency results in increased expression of VEGFA protein] (PMID 18635243, 19278353)
- cobaltous chloride inhibits the reaction [the compound deficiency results in increased secretion of VEGFA protein] (PMID 21296072)
- Dactinomycin inhibits the reaction [the compound deficiency results in increased expression of VEGFA mRNA] (PMID 10751333)
- [Diethylhexyl Phthalate co-treated with the compound] results in decreased expression of VEGFA mRNA (PMID 28576411)
- natakalim inhibits the reaction [the compound deficiency results in increased expression of VEGFA mRNA] (PMID 22860425)
- norwogonin inhibits the reaction [the compound deficiency results in increased expression of VEGFA mRNA] (PMID 33413359)
- norwogonin inhibits the reaction [the compound deficiency results in increased expression of VEGFA protein] (PMID 33413359)
- [the compound deficiency co-treated with cobaltous chloride] results in increased expression of VEGFA protein (PMID 18331222)
- Resveratrol inhibits the reaction [the compound results in increased expression of VEGFA protein] (PMID 22148982)
- Rutin inhibits the reaction [the compound deficiency results in increased expression of VEGFA mRNA] (PMID 33413359)
- Rutin inhibits the reaction [the compound deficiency results in increased expression of VEGFA protein] (PMID 33413359)
- [the compound deficiency co-treated with Blood Glucose deficiency co-treated with Particulate Matter] results in decreased expression of VIPR2 mRNA (PMID 33729688)
- [the compound deficiency co-treated with Blood Glucose deficiency co-treated with Particulate Matter] results in increased expression of VSIR mRNA (PMID 33729688)
- [the compound deficiency co-treated with Blood Glucose deficiency co-treated with Particulate Matter] results in increased expression of WSB1 mRNA (PMID 33729688)
- [dan-shen root extract co-treated with Andrographis paniculata extract] inhibits the reaction [[the compound deficiency co-treated with Blood Glucose deficiency co-treated with Particulate Matter] results in decreased expression of XAF1 mRNA] (PMID 33729688)
- [the compound deficiency co-treated with Blood Glucose deficiency co-treated with Particulate Matter] results in decreased expression of XAF1 mRNA (PMID 33729688)
- Dichlororibofuranosylbenzimidazole inhibits the reaction [the compound deficiency results in increased phosphorylation of and results in increased activity of XDH protein] (PMID 11278616)
- the compound deficiency results in increased phosphorylation of and results in increased activity of XDH protein (PMID 11278616)
- SB 203580 inhibits the reaction [the compound deficiency results in increased phosphorylation of and results in increased activity of XDH protein] (PMID 11278616)
- [the compound deficiency co-treated with Blood Glucose deficiency co-treated with Particulate Matter] results in increased expression of XIRP1 mRNA (PMID 33729688)
- [the compound deficiency co-treated with Blood Glucose deficiency co-treated with Particulate Matter] results in increased expression of XIRP2 mRNA (PMID 33729688)
- [dan-shen root extract co-treated with Andrographis paniculata extract] inhibits the reaction [[the compound deficiency co-treated with Blood Glucose deficiency co-treated with Particulate Matter] results in decreased expression of ZBP1 mRNA] (PMID 33729688)
- [the compound deficiency co-treated with Blood Glucose deficiency co-treated with Particulate Matter] results in decreased expression of ZBP1 mRNA (PMID 33729688)
- [the compound deficiency co-treated with Blood Glucose deficiency co-treated with Particulate Matter] results in increased expression of ZCWPW1L1 mRNA (PMID 33729688)
- [the compound deficiency co-treated with Blood Glucose deficiency co-treated with Particulate Matter] results in increased expression of ZFAND2A mRNA (PMID 33729688)
- [the compound deficiency co-treated with Blood Glucose deficiency co-treated with Particulate Matter] results in increased expression of ZFP317 mRNA (PMID 33729688)
- [the compound deficiency co-treated with Blood Glucose deficiency co-treated with Particulate Matter] results in increased expression of ZFP709L1 mRNA (PMID 33729688)
- [the compound deficiency co-treated with Blood Glucose deficiency co-treated with Particulate Matter] results in decreased expression of ZKSCAN1 mRNA (PMID 33729688)
- [dan-shen root extract co-treated with Andrographis paniculata extract] inhibits the reaction [[the compound deficiency co-treated with Blood Glucose deficiency co-treated with Particulate Matter] results in decreased expression of ZNFX1 mRNA] (PMID 33729688)
- [the compound deficiency co-treated with Blood Glucose deficiency co-treated with Particulate Matter] results in decreased expression of ZNFX1 mRNA (PMID 33729688)
- [the compound deficiency co-treated with Blood Glucose deficiency co-treated with Particulate Matter] results in increased expression of ZNRF2 mRNA (PMID 33729688)
- ZWINT protein results in decreased susceptibility to [the compound deficiency co-treated with Glucose deficiency] (PMID 21124846)

Compound: Oxygen (MeSH D010100)
